# NKX2-5
Type: protein
Organism: Homo sapiens
Identifier: P52952
Protein name: Homeobox protein Nkx-2.5

Targets:
- NKX2-5 increases the expression of ANKRD1 by transcriptional regulation (indirect). PMID 9043061
- NKX2-5 increases the expression of GATA4 by transcriptional regulation (indirect). PMID 19479054
- NKX2-5 increases the expression of LYL1 by transcriptional regulation (indirect). PMID 19608273
- NKX2-5 increases the expression of MEF2C by transcriptional regulation (indirect). PMID 21261500
- NKX2-5 increases the expression of MYL2 by transcriptional regulation (indirect). PMID 9043061
- NKX2-5 increases the expression of TBX5 by transcriptional regulation (indirect). PMID 15095414
- NKX2-5 represses the expression of CTNNB1 by transcriptional regulation (indirect). PMID 19479054
- NKX2-5 acts, with unknown effect, on NPPB by transcriptional regulation (indirect). PMID 15837525